Reaction: PMF [side 1] + aldehydo-L-iduronate [side 1] = PMF [side 2] + aldehydo-L-iduronate [side 2]
Mass and charge balanced. Transport between compartments.

The same reaction in each source database:
- BiGG: H+ [lysosome] + L-Iduronate [lysosome] = H+ [cytosol] + L-Iduronate [cytosol]
- VMH: h [cytosol] + L-iduronate [cytosol] => h [lysosome] + L-iduronate [lysosome]

Names: Iduronate transport into lysososme

Source identifiers: BiGG IDOURtly, VMH IDOURtly
MetaNetX MNXR100806
